OR5AR1: pathway-derived functional interactions
Reactome functional interaction network. Organism: Homo sapiens.

- OR5AR1 is acted on by [activation] REEP1.
- OR5AR1 is functionally linked, without direction, to [same complex, shared input] RTP1, RTP2.